ccdc103 (ZFIN:ZDB-GENE-040718-253)
Organism: Danio rerio
Type: Gene Ontology causal activity model

Annotated activities:
- dnaaf19 acts causally upstream of or within determination of left/right symmetry [PMID 9334285]
- dnaaf19 has no recorded molecular function [GO_REF:0000015]
- dnaaf19 acts causally upstream of or within cilium movement [PMID 22581229]
- dnaaf19 acts causally upstream of or within axonemal dynein complex assembly [PMID 22581229]
- dnaaf19 acts causally upstream of or within heart jogging [PMID 9334285]
- dnaaf19 acts causally upstream of or within heart looping [PMID 9334285]
- dnaaf19 acts causally upstream of or within embryonic heart tube morphogenesis [PMID 9334285]
- dnaaf19 acts causally upstream of or within epithelial cilium movement involved in extracellular fluid movement [PMID 28041793]